Reaction: 2 water (CHEBI:15377) + 2 poly(deoxyadenylic acid) (CHEBI:73276) => 2 dAMP 5'-end residue (CHEBI:53099) + 2 dAMP 3'-end residue (CHEBI:53113)

Mechanism proposal 1 (rating 3 of 3): Activated water, coordinated to Mg1, is the nucleophile for in-line attack on the scissile DNA phosphate. The transition state is trigonal bipyramidal. The 3'-hydroxyl leaving group coordinates to Mg2 and this favours its protonation by water. In the second step, Mg3 is active, instead of Mg1. The mechanism of this step is the same and in the cleavage of the other DNA strand.
Step 1. Activated water, coordinated to Mg901, is the nucleophile for in-line attack on the scissile DNA phosphate. The transition state is trigonal bipyramidal. The 3'-hydroxyl leaving group coordinates to Mg902 and this favours its protonation by water.
Step 2. Activated water, coordinated to Mg903, is the nucleophile for in-line attack on the scissile phosphate of the other DNA strand. The transition state is trigonal bipyramidal. The 3'-hydroxyl leaving group coordinates to Mg902 and this favours its protonation by water.
Chemical components: intermediate terminated, native state of enzyme regenerated, bimolecular nucleophilic substitution, hydrolysis, overall product formed, overall reactant used, intermediate formation, proton transfer
References: (PMID:15518550); (PMID:11276249)

Catalytic residues:
- Asp20 (Asp20 in PDB 1g9z chain A, CATH 3.10.28.10): metal ligand
- Asp20 (Asp20 in PDB 1g9z chain B, CATH 3.10.28.10): metal ligand
- Gly19 (Gly19 in PDB 1g9z chain A, CATH 3.10.28.10), main-C: metal ligand

The enzyme is DNA endonuclease I-CreI (EC 3.1.21.-), M-CSA entry 233. Reference protein:  (P05725) of Chlamydomonas reinhardtii (Chlamydomonas smithii).
This is an endonuclease that is involved in group I intron homing. It recognises and cleavers a 19-24 bp palindromic DNA site. It is known to bind three Mg(II) ions per homodimer, it is also active with Mn(II), gives lower cleavage activity with Ni(II) and Zn(II) and no activity with Ca(II). I-CreI exists as a homodimer and the active sites of the enzyme overlap. Mg1 binds to one subunit, Mg3 binds to the other and Mg2 is bound to both. Mg2 is involved in the hydrolysis of both strands of DNA while Mg1 is involved in the hydrolysis of one strand and Mg3 the other. Homing endonucleases do not have stringently-defined recognition sequences in the way that other restriction enzymes do. That is, single base changes do not abolish cleavage but reduce its efficiency to variable extents. The precise boundary of required bases is generally not known. The recognition sequence of one site known to be recognised and cleaved is CTGGGTTCAAAACGTCGTGAGACAGTTTGG (-10/-14).
